Reaction: 0.63107 diphosphate [side 1] + 39.21 ADP [side 1] + 39.2062 phosphate [side 1] = BIOMASS [side 1] + 0.0016142 gamma-carotene [side 1] + 0.025228 Peptidoglycan [side 2] + 4.4667e-05 NADH [side 1] + 0.13735 UTP [side 1] + 0.0002233 (6R)-5,10-methylene-5,6,7,8-tetrahydrofolate [side 1] + 0.000223 (6R)-10-formyltetrahydrofolate [side 1] + 0.13259 GTP [side 1] + 0.1241 CTP [side 1] + 0.00022333 (6S)-5,6,7,8-tetrahydrofolate [side 1] + 0.000279 acetyl-CoA [side 1] + 0.000223 adenosylcob(III)alamin [side 1] + 9.8267e-05 succinyl-CoA [side 1] + 0.39075 L-alanine [side 1] + 3.1267e-05 malonyl-CoA [side 1] + 0.52501 L-leucine [side 1] + 0.000223 Fe(II)-heme o [side 1] + 0.085649 L-histidine [side 1] + 0.18658 L-asparagine [side 1] + 0.0034222 all-trans-beta-carotene [side 1] + 0.23611 L-proline [side 1] + 0.03327 putrescine [side 1] + 0.0067443 spermidine [side 1] + 0.004512 Ca(2+) [side 1] + 0.000223 S-adenosyl-L-methionine [side 1] + 0.000223 (6S)-5-methyl-5,6,7,8-tetrahydrofolate [side 1] + 0.0002233 FAD [side 1] + 0.1926 L-lysine [side 1] + 0.0016444 phylloquinone [side 1] + 0.23149 L-aspartate [side 1] + 0.0029056 all-trans-zeaxanthin [side 1] + 5.353e-05 undecaprenyl diphosphate [side 1] + 0.025228 lipid A disaccharide (E. coli) [side 1] + 0.006816 Fe(2+) [side 1] + 0.006816 Fe(3+) [side 1] + 0.25278 L-threonine [side 1] + 0.023887 Sulfoquinovosyldiacylglycerol (n-C16 0) [side 1] + 0.0017653 1,2-Diacyl-3-beta-D-galactosyl-sn-glycerol (n-C16 1) [side 1] + 0.030329 1,2-Diacyl-3-beta-D-galactosyl-sn-glycerol (n-C16) [side 1] + 7.8137e-05 1,2-Diacyl-3-beta-D-galactosyl-sn-glycerol (n-C18 0) [side 1] + 0.00072349 1,2-Diacyl-3-beta-D-galactosyl-sn-glycerol (n-C18 1) [side 1] + 0.00072349 1,2-Diacyl-3-beta-D-galactosyl-sn-glycerol (n-C18 1) [side 1] + 0.0096572 1,2-Diacyl-3-beta-D-galactosyl-sn-glycerol (n-C18 2) [side 1] + 0.014397 1,2-Diacyl-3-beta-D-galactosyl-sn-glycerol (n-C18 3) [side 1] + 7.2349e-05 1,2-Diacyl-3-beta-D-galactosyl-sn-glycerol (n-C18 3) [side 1] + 0.00043409 1,2-Diacyl-3-beta-D-galactosyl-sn-glycerol (n-C18 4) [side 1] + 0.0015338 Digalactosyl-diacylglycerol(n-C16 1) [side 1] + 0.020767 Digalactosyl-diacylglycerol(n-C16) [side 1] + 0.0003552 Digalactosyl-diacylglycerol(n-C18 0) [side 1] + 0.00046418 Digalactosyl-diacylglycerol(n-C18 1) [side 1] + 0.00046418 Digalactosyl-diacylglycerol(n-C18 1) [side 1] + 0.0053017 Digalactosyl-diacylglycerol(n-C18 2) [side 1] + 0.011532 Digalactosyl-diacylglycerol(n-C18 3) [side 1] + 0.00015136 Digalactosyl-diacylglycerol(n-C18 3) [side 1] + 0.00062563 Digalactosyl-diacylglycerol(n-C18 4) [side 1] + 1e-06 Phosphatidylglycerol (dioctadec-6-9-12-15-tetraenoyl, n-C18 4) [side 1] + 1e-06 Phosphatidylglycerol (dioctadec-6-9-12-trienoyl, n-C18 3) [side 1] + 0.0012947 Phosphatidylglycerol (dioctadec-9-12-15-trienoyl, n-C18 3) [side 1] + 0.0051823 Phosphatidylglycerol (dioctadec-9-12-dienoyl, n-C18 2) [side 1] + 0.00051025 Phosphatidylglycerol (dioctadec-9-enoyl, n-C18 1) [side 1] + 0.0027596 Sulfoquinovosyldiacylglycerol (n-C16 1) [side 1] + 0.00052434 Sulfoquinovosyldiacylglycerol (n-C18 0) [side 1] + 0.0030684 Sulfoquinovosyldiacylglycerol (n-C18 1) [side 1] + 0.0030684 Sulfoquinovosyldiacylglycerol (n-C18 1) [side 1] + 0.0081564 Sulfoquinovosyldiacylglycerol (n-C18 2) [side 1] + 0.00025246 Sulfoquinovosyldiacylglycerol (n-C18 3) [side 1] + 0.00034956 Sulfoquinovosyldiacylglycerol (n-C18 3) [side 1] + 1e-06 Sulfoquinovosyldiacylglycerol (n-C18 4) [side 1] + 0.31019 L-valine [side 1] + 0.003029 Mn(2+) [side 1] + 0.00022333 heme b [side 1] + 0.00022333 riboflavin [side 1] + 0.00026324 (+)-alpha-tocopherol [side 1] + 0.003787 Na(+) [side 1] + 0.026311 dATP [side 1] + 0.33982 glycine [side 1] + 0.000223 chorismate [side 1] + 0.024092 dGTP [side 1] + 0.0025182 echinenone [side 1] + 0.024022 dCTP [side 1] + 0.25602 L-glutamine [side 1] + 0.026402 dTTP [side 1] + 39.3462 ATP [side 1] + 1.4478e-05 beta-tocopherol [side 1] + 0.000223 glutathione [side 1] + 0.00022376 delta-tocopherol [side 1] + 0.003787 sulfate [side 1] + 0.00011167 NADP(+) [side 1] + 0.0075733 Mg(2+) [side 1] + 0.0030293 molybdate [side 1] + 0.0001675 CoA [side 1] + 0.28889 L-isoleucine [side 1] + 0.003008 Zn(2+) [side 1] + 0.01136 NH4(+) [side 1] + 0.003008 Cu(2+) [side 1] + 0.00051025 Phosphatidylglycerol (dioctadec-11-enoyl, n-C18:1) [side 1] + 1.4478e-05 Gamma-Tocopherol [side 1] + 0.0079965 dipalmitoyl phosphatidylglycerol [side 1] + 0.021191 Chlorophyll a [side 1] + 0.00027416 distearoyl phosphatidylglycerol [side 1] + 0.26713 L-serine [side 1] + 0.000223 Heme A [side 1] + 0.045834 L-cysteine [side 1] + 0.000335 NADPH [side 1] + 0.090279 L-methionine [side 1] + 0.23195 L-arginine [side 1] + 0.00013632 Phosphatidylglycerol (dihexadec-9-enoyl, n-C16:1) [side 1] + 0.27871 L-glutamate [side 1] + 0.071297 L-tryptophan [side 1] + 0.18473 L-phenylalanine [side 1] + 0.13426 L-tyrosine [side 1] + 0.0017867 NAD(+) [side 1] + 0.0030293 Co(2+) [side 1] + 0.1692 K(+) [side 1] + 34.6099 H2O [side 1]
Not balanced or not checked. Transport between compartments.

The same reaction in each source database:
- BiGG: 39.21 ADP C10H12N5O10P2 [cytosol] + 39.21 H+ [cytosol] + 39.2062 Phosphate [cytosol] + 0.63107 Diphosphate [cytosol] = BIOMASS [cytosol] + 0.000223 10-Formyltetrahydrofolate [cytosol] + 0.000223 5-Methyltetrahydrofolate [cytosol] + 0.000279 Acetyl-CoA [cytosol] + 0.000223 Adenosylcobalamin [cytosol] + 0.39075 L-Alanine [cytosol] + 0.000223 S-Adenosyl-L-methionine [cytosol] + 0.23195 L-Arginine [cytosol] + 0.18658 L-Asparagine [cytosol] + 0.23149 L-Aspartate [cytosol] + 39.3462 ATP C10H12N5O13P3 [cytosol] + 0.004512 Calcium [cytosol] + 0.000223 Chorismate [cytosol] + 0.0001675 Coenzyme A [cytosol] + 0.0030293 Co2+ [cytosol] + 0.1241 CTP C9H12N3O14P3 [cytosol] + 0.003008 Copper [cytosol] + 0.045834 L-Cysteine [cytosol] + 0.026311 DATP C10H12N5O12P3 [cytosol] + 0.024022 DCTP C9H12N3O13P3 [cytosol] + 0.024092 DGTP C10H12N5O13P3 [cytosol] + 0.026402 DTTP C10H13N2O14P3 [cytosol] + 0.0002233 Flavin adenine dinucleotide oxidized [cytosol] + 0.006816 Fe2+ mitochondria [cytosol] + 0.006816 Iron (Fe3+) [cytosol] + 0.25602 L-Glutamine [cytosol] + 0.27871 L-Glutamate [cytosol] + 0.33982 Glycine [cytosol] + 0.000223 Reduced glutathione [cytosol] + 0.13259 GTP C10H12N5O14P3 [cytosol] + 34.6099 H2O H2O [cytosol] + 0.000223 Heme O C49H56FeN4O5 [cytosol] + 0.085649 L-Histidine [cytosol] + 0.28889 L-Isoleucine [cytosol] + 0.1692 Potassium [cytosol] + 0.52501 L-Leucine [cytosol] + 0.025228 Lipid A Disaccharide [cytosol] + 0.1926 L-Lysine [cytosol] + 3.1267e-05 Malonyl CoA C24H33N7O19P3S [cytosol] + 0.090279 L-Methionine [cytosol] + 0.0075733 Magnesium [cytosol] + 0.0002233 5,10-Methylenetetrahydrofolate [cytosol] + 0.003029 Manganese [cytosol] + 0.0030293 Molybdate [cytosol] + 0.003787 Sodium [cytosol] + 0.0017867 Nicotinamide adenine dinucleotide [cytosol] + 4.4667e-05 Nicotinamide adenine dinucleotide - reduced [cytosol] + 0.00011167 Nicotinamide adenine dinucleotide phosphate [cytosol] + 0.000335 Nicotinamide adenine dinucleotide phosphate - reduced [cytosol] + 0.01136 Ammonium [cytosol] + 0.0079965 Phosphatidylglycerol (dihexadecanoyl, n-C16:0) [cytosol] + 0.00013632 Phosphatidylglycerol (dihexadec-9-enoyl, n-C16:1) [cytosol] + 0.00027416 Phosphatidylglycerol (dioctadecanoyl, n-C18:0) [cytosol] + 0.00051025 Phosphatidylglycerol (dioctadec-11-enoyl, n-C18:1) [cytosol] + 0.18473 L-Phenylalanine [cytosol] + 0.00022333 Protoheme C34H30FeN4O4 [cytosol] + 0.23611 L-Proline [cytosol] + 0.03327 Putrescine [cytosol] + 0.00022333 Riboflavin C17H20N4O6 [cytosol] + 0.26713 L-Serine [cytosol] + 0.003787 Sulfate [cytosol] + 0.0067443 Spermidine [cytosol] + 9.8267e-05 Succinyl-CoA [cytosol] + 0.00022333 5,6,7,8-Tetrahydrofolate [cytosol] + 0.25278 L-Threonine [cytosol] + 0.071297 L-Tryptophan [cytosol] + 0.13426 L-Tyrosine [cytosol] + 5.353e-05 Undecaprenyl diphosphate [cytosol] + 0.13735 UTP C9H11N2O15P3 [cytosol] + 0.31019 L-Valine [cytosol] + 0.003008 Zinc [cytosol] + 0.000223 Heme A C49H55FeN4O6 [cytosol] + 0.0034222 Beta-Carotene [cytosol] + 0.0029056 Zeaxanthin [cytosol] + 0.0025182 Echinenone [cytosol] + 0.021191 Chlorophyll a [cytosol] + 0.030329 1,2-Diacyl-3-beta-D-galactosyl-sn-glycerol (n-C16) [cytosol] + 0.020767 Digalactosyl-diacylglycerol(n-C16) [cytosol] + 0.0017653 1,2-Diacyl-3-beta-D-galactosyl-sn-glycerol (n-C16 1) [cytosol] + 0.0015338 Digalactosyl-diacylglycerol(n-C16 1) [cytosol] + 7.8137e-05 1,2-Diacyl-3-beta-D-galactosyl-sn-glycerol (n-C18 0) [cytosol] + 0.0003552 Digalactosyl-diacylglycerol(n-C18 0) [cytosol] + 0.00072349 1,2-Diacyl-3-beta-D-galactosyl-sn-glycerol (n-C18 1) [cytosol] + 0.00046418 Digalactosyl-diacylglycerol(n-C18 1) [cytosol] + 0.00072349 1,2-Diacyl-3-beta-D-galactosyl-sn-glycerol (n-C18 1) [cytosol] + 0.00046418 Digalactosyl-diacylglycerol(n-C18 1) [cytosol] + 0.0096572 1,2-Diacyl-3-beta-D-galactosyl-sn-glycerol (n-C18 2) [cytosol] + 0.0053017 Digalactosyl-diacylglycerol(n-C18 2) [cytosol] + 0.014397 1,2-Diacyl-3-beta-D-galactosyl-sn-glycerol (n-C18 3) [cytosol] + 0.011532 Digalactosyl-diacylglycerol(n-C18 3) [cytosol] + 7.2349e-05 1,2-Diacyl-3-beta-D-galactosyl-sn-glycerol (n-C18 3) [cytosol] + 0.00015136 Digalactosyl-diacylglycerol(n-C18 3) [cytosol] + 0.00043409 1,2-Diacyl-3-beta-D-galactosyl-sn-glycerol (n-C18 4) [cytosol] + 0.00062563 Digalactosyl-diacylglycerol(n-C18 4) [cytosol] + 0.0016142 Gamma-Carotene [cytosol] + 0.00051025 Phosphatidylglycerol (dioctadec-9-enoyl, n-C18 1) [cytosol] + 0.0051823 Phosphatidylglycerol (dioctadec-9-12-dienoyl, n-C18 2) [cytosol] + 1e-06 Phosphatidylglycerol (dioctadec-6-9-12-trienoyl, n-C18 3) [cytosol] + 0.0012947 Phosphatidylglycerol (dioctadec-9-12-15-trienoyl, n-C18 3) [cytosol] + 1e-06 Phosphatidylglycerol (dioctadec-6-9-12-15-tetraenoyl, n-C18 4) [cytosol] + 0.023887 Sulfoquinovosyldiacylglycerol (n-C16 0) [cytosol] + 0.0027596 Sulfoquinovosyldiacylglycerol (n-C16 1) [cytosol] + 0.00025246 Sulfoquinovosyldiacylglycerol (n-C18 3) [cytosol] + 0.00052434 Sulfoquinovosyldiacylglycerol (n-C18 0) [cytosol] + 0.0030684 Sulfoquinovosyldiacylglycerol (n-C18 1) [cytosol] + 0.0030684 Sulfoquinovosyldiacylglycerol (n-C18 1) [cytosol] + 0.0081564 Sulfoquinovosyldiacylglycerol (n-C18 2) [cytosol] + 0.00034956 Sulfoquinovosyldiacylglycerol (n-C18 3) [cytosol] + 1e-06 Sulfoquinovosyldiacylglycerol (n-C18 4) [cytosol] + 1.4478e-05 Gamma-Tocopherol [cytosol] + 0.00026324 Alpha-Tocopherol [cytosol] + 0.00022376 Delta-Tocopherol [cytosol] + 1.4478e-05 Beta-Tocopherol [cytosol] + 0.0016444 Phylloquinone [cytosol] + 0.025228 Peptidoglycan [periplasm]

Names: Heterotrophic Biomass Growth

Source identifiers: BiGG BIOMASS_Ec_SynHetero_1
MetaNetX MNXR154874
